XPO6 (exportin 6)
Signalling relations curated in SPIKE. Organism: Homo sapiens.

- Upstream: MIR122 inhibits (-) XPO6. Luciferase activity assay [Tsai 2009, PMID 19296470]
- Upstream: mir-1 inhibits (-) XPO6 [Ambs 2008, PMID 18676839]
- Upstream: MYC activates (+) XPO6 by transcription regulation. MYC putative target genes [Zeller 2006, PMID 17093053]
- Interacts with: GAPDH (IP) [PMID 16713569]; GSK3B (Y2H) [PMID 17145710, 17353931]; PFN1 (IP) [PMID 16189514]; ACTB (IP) [PMID 16189514]; NUP62 (IP) [PMID 16189514]; VASP (IP) [PMID 16189514]; BRF2 (Y2H) [PMID 17145710, 17353931]